A biosynthetic gene cluster
Organism: Streptomyces lividans TK24 (NCBI taxon 457428)
Biosynthetic class: ribosomal, unmodified
Locus: NZ_GG657756.1, positions 5668767-5690586
Annotation: completeness partial, quality questionable, entry retired (validation failed).

Genes, in cluster order
- SSPG_RS25515 (WP_003976353.1; 360 aa, - strand): rod shape-determining protein
- SSPG_RS41705 (62 aa, + strand): protein phosphatase
- SSPG_RS41710 (591 aa, - strand): protein kinase. predicted role: regulatory
- SSPG_RS25525 (296 aa, - strand): serine/threonine protein kinase. 3' partial
- SSPG_RS25530 (WP_003976356.1; 340 aa, - strand): MoxR family ATPase
- SSPG_RS25535 (WP_003976357.1; 554 aa, - strand): serine protease
- SSPG_RS25540 (WP_016326148.1; 137 aa, - strand): hypothetical protein
- SSPG_RS25545 (WP_003976359.1; 1220 aa, + strand): S8 family serine peptidase. predicted role: biosynthetic, additional; domains Peptidase_S8
- SSPG_RS25550 (191 aa, - strand): acetyl CoA carboxylase alpha subunit
- SSPG_RS25555 (173 aa, - strand): acetyl CoA carboxylase beta subunit. predicted role: biosynthetic, additional; 3' partial
- SSPG_RS25560 (WP_003976362.1; 485 aa, - strand): acyl-CoA synthetase. predicted role: biosynthetic, additional; domain order AMP-binding
- SSPG_RS25565 (WP_003976363.1; 463 aa, - strand): SLC13 family permease
- SSPG_RS25570 (WP_003976364.1; 235 aa, + strand): FadR family transcriptional regulator. predicted role: regulatory
- SSPG_RS25575 (WP_003976365.1; 200 aa, - strand): hypothetical protein
- SSPG_RS25580 (WP_003976366.1; 257 aa, + strand): IclR family transcriptional regulator. predicted role: regulatory
- SSPG_RS25585 (WP_003976367.1; 286 aa, + strand): SMP-30/gluconolactonase/LRE family protein
- SSPG_RS25590 (WP_011028353.1; 468 aa, - strand): hypothetical protein. predicted role: biosynthetic, additional

References: PMID 21983601

This cluster makes SLI-2138 (MIBiG BGC0000596).

Compounds
- SLI-2138